Reaction: 4 PMF [side 1] + 2 cytochrome-bd-ox [side 2] + 2 H2O [side 2] = 4 PMF [side 2] + 2 cytochrome-bd-red [side 2] + O2 [side 2]
Not balanced or not checked. Transport between compartments.
Compounds:
- PMF (MNXM01; mnx:PMF), H, charge 1, SMILES [H+]
- cytochrome-bd-ox (MNXM163787; seedM:cpd18075)
- H2O (WATER; mnx:WATER), H2O, charge 0, SMILES [H]O[H]
- cytochrome-bd-red (MNXM163788; seedM:cpd18076)
- O2 (MNXM735438; chebi:15379), O2, charge 0, SMILES O=O

The same reaction in each source database:
- ModelSEED: 0.5 O2 [inside] + 4 H+ [inside] + cytochrome-bd-red [inside] = H2O [inside] + 2 H+ [outside] + cytochrome-bd-ox [inside]

Names: cytochrome-bd oxidase (2 protons translocated)

Source identifiers: ModelSEED rxn14419
MetaNetX MNXR137925
